MNXR143009: Hepta-acylated KDO(2)-lipid (A) exchange

Reaction: Hepta-acylated KDO(2)-lipid (A) (MNXM737466) [side 1] = Hepta-acylated KDO(2)-lipid (A) (MNXM737466) [side 2]
Mass and charge balanced. Transport between compartments.
Compounds:
- Hepta-acylated KDO(2)-lipid (A) (MNXM737466; biggM:halipa), C126H228N2O40P2, charge -4, SMILES CCCCCCCCCCCCCCCC(=O)OC(CCCCCCCCCCC)CC(=O)NC1C(OP(=O)([O-])O)OC(COC2OC(COC3(C(=O)[O-])CC(OC4(C(=O)[O-])CC(O)C(O)C(C(O)CO)O4)C(O)C(C(O)CO)O3)C(OP(=O)([O-])O)C(OC(=O)CC(CCCCCCCCCCC)OC(=O)CCCCCCCCCCCCC)C2NC(=O)CC(CCCCCCCCCCC)OC(=O)CCCCCCCCCCC)C(O)C1OC(=O)CC(O)CCCCCCCCCCC

The same reaction in each source database:
- BiGG EX_halipa_e (Hepta-acylated KDO(2)-lipid (A) exchange): Hepta-acylated KDO(2)-lipid (A) [model boundary] = Hepta-acylated KDO(2)-lipid (A) [extracellular]
